Type: synthetic organic

Targets:
1. mGlu2 receptor [GRM2] (agonist; pKi 6.8; human; PMID 26341392)
2. mGlu3 receptor [GRM3] (antagonist; pKi 6.5; human; PMID 26341392)

Ligand: LY395756